Schematic representation that hypothesizes the effects of ethanol (A), THC and/or OEA (B) on neurotrophic signaling pathway via AKT and ERK1/2, and its neurogenic response in the hippocampus
Oleoylethanolamide Modulates BDNF-ERK Signaling and Neurogenesis in the Hippocampi of Rats Exposed to Δ9-THC and Ethanol Binge Drinking During Adolescence. Daniel Silva-Peña, et al. Front Mol Neurosci. 2019;12:96. PMC6491684, FIGURE 8

Possible Homo sapiens genes, matched automatically to the figure's text: BDNF, MKI67, NTF3, DCX, CASP3
